Organism: Pseudomonas aeruginosa PAO1
Source: PAMDB

Proteins:
Thymidylate kinase (tmk, PA2962); Deoxyuridine 5'-triphosphate nucleotidohydrolase (dut, PA5321); Thymidylate synthase (thyA, PA0342)

Metabolites:
Hydrogen ion; ADP; ATP; Water; phosphate; diphosphate; dUMP; dTMP; dCDP; dUDP; CDP; UDP; dTDP; dCTP; dUTP; CTP; dTTP

Pathway: pyrimidine deoxyribonucleotides de novo biosynthesis I (PWY-7184)